Organism: Saccharomyces cerevisiae S288C
EC: 1.4.1.2
General function: Involved in oxidoreductase activity
Specific function: L-glutamate + H(2)O + NAD(+) = 2-oxoglutarate + NH(3) + NADH

Reactions:
L-Glutamic acid + water + NAD => Oxoglutaric acid + Ammonium + NADH + hydron
L-Glutamic acid + water + NAD => Ammonium + NADH + hydron + Oxoglutaric acid
NAD + L-Glutamic acid + water => NADH + Oxoglutaric acid + hydron + Ammonium

Pathways:
Glutamate Metabolism (PW002376); Nitrogen metabolism (PW002504); Alanine, aspartate and glutamate metabolism (ec00250); Arginine and proline metabolism (ec00330); Nitrogen metabolism (ec00910)

Metabolites:
Ammonia; NAD; NADH; Oxoglutaric acid; L-Glutamic acid; NAD(+); Ammonium; hydron; water

Gene Ontology:
Function: oxidoreductase activity; glutamate dehydrogenase activity; catalytic activity; binding; oxidoreductase activity, acting on the CH-NH2 group of donors, NAD or NADP as acceptor; oxidoreductase activity, acting on the CH-NH2 group of donors
Process: oxidation reduction; organic acid metabolic process; oxoacid metabolic process; carboxylic acid metabolic process; dicarboxylic acid metabolic process; 2-oxoglutarate metabolic process; glutamate catabolic process to 2-oxoglutarate; metabolic process; cellular metabolic process; cellular amino acid and derivative metabolic process; cellular amino acid metabolic process

References:
PMID 7901008, PMID 9169867, PMID 1682801, PMID 14562106, PMID 15665377, PMID 18407956

Protein: NAD-specific glutamate dehydrogenase (GDH2, YDL215C, UniProt P33327); also called NAD-GDH